Menaquinone biosynthesis in Mycobacterium avium (strain 104)

Class: Quinol/quinone metabolism

Member: 2-succinyl-5-enolpyruvyl-6-hydroxy-3-cyclohexene-1-carboxylate synthase, gene menD (MAV_4588), UniProt A0QLC9, EC 2.2.1.9
  isochorismate + 2-oxoglutarate + H(+) = 5-enolpyruvoyl-6-hydroxy-2-succinyl-cyclohex-3-ene-1-carboxylate + CO2 [RHEA:25593]
  Cofactors: Mg(2+), Mn(2+), thiamine diphosphate
  Evidence for the pathway: by sequence model
